Possible Homo sapiens genes, matched automatically to the figure's text: JAK2, STAT3, TLR4, IL1B, CHRNA7
Possible Mus musculus genes, matched automatically to the figure's text: Jak2, Stat3, Tlr4

Caption: (A) The proximity of cholinergic brain neurons to glia and the presence of AChRs on immune cells facilitate the cholinergic neuroimmune regulation. In peripheral tissues, communication of the ACh eliciting vagus nerve with the norepinephrine (NE) producing splenic nerve activates ACh production in T cells, where ACh initiates the cholinergic anti-inflammatory pathway by α7 nAChR activation and the suppression of pro-inflammatory cytokines secretion from splenic macrophages. (B) Molecular mechanisms involved in cholinergic anti-inflammatory actions involve the α7 nAChR-induced anti-inflammatory response that (1) inhibits the NF-κB pathway [], (2) activates the JAK-STAT3 pathway (2) [,] or (3) up-regulates IRAK-M that attenuates TLR signaling (3) []. In addition, inflammatory stimuli up-regulate CHRNA7 and down-regulate its duplicated fused gene CHRFAM7A (4), thus promoting the anti-inflammatory actions [].
Paper: Cholinergic blockade of neuroinflammation: from tissue to RNA regulators. Tamara Zorbaz, et al. Neuronal Signal. 2022 Apr;6(1):NS20210035. PMC8837817, F1
Pathway figure: Cholinergic anti-inflammatory pathway
